# Cedefingol (USAN/INN)
KEGG drug D03419

[Properties]
  Formula: C20H41NO3
  Exact mass: 343.3086
  Mol weight: 343.54

[Efficacy]
  Antineoplastic, Antipsoriatic

[Cross-references]
  CAS: 35301-24-7
  PubChem: 17397559
  ChEBI: 230579
  LigandBox: D03419
  NIKKAJI: J550.680H
